Reaction: n-tetradecanoyl-CoA,NADPH:O2 oxidoreductase [11-(E) desaturating]
KEGG reaction R07216

## Equation
Tetradecanoyl-CoA + NADPH + H+ + Oxygen <=> (E)-11-Tetradecenoyl-CoA + NADP+ + 2 H2O

## Compounds
- H2O (C00001, H2O)
- NADPH (C00005, C21H30N7O17P3)
- NADP+ (C00006, C21H29N7O17P3)
- Oxygen (C00007, O2)
- H+ (C00080, H)
- Tetradecanoyl-CoA (C02593, C35H62N7O17P3S)
- (E)-11-Tetradecenoyl-CoA (C06736, C35H60N7O17P3S)

## Substrate-product pairs
- NADPH / NADP+ (RC00001)
- Tetradecanoyl-CoA / (E)-11-Tetradecenoyl-CoA (RC00917)
